Nrf 2 pathway as a target in different neurodegenerative diseases
Natural antioxidants for neuroinflammatory disorders and possible involvement of Nrf2 pathway: A review. Sanjiv Singh, et al. Heliyon. 2021 Feb;7(2):e06216. PMC7890213, F2

Nrf 2 pathway as a target in different neurodegenerative diseases. Nrf2 mediated oxidative stress and inflammations causes neuronal damages lead to deregulation of various proteins responsible for subsequent neurodegenerative diseases. Nrf 2 = Nuclear factor erythroid 2-related factor 2, GSK3β = Glycogen synthase kinase 3 beta, AD = Alzheimer's disease, PD = Parkinson's disease, HD = Huntington's disease, ALS = Amyotrophic lateral sclerosis, MS = Multiple sclerosis.

Automatic matches of the figure's words to Homo sapiens gene names (unchecked): GSK3B, HTT, IL7R, HLA-DRB1
